Organism: Homo sapiens
Source: miRTarBase
Content: experimentally tested microRNA to target interactions; genes are those of the organism named

Repressed targets with strong evidence (45):
- ADAM9 (ADAM metallopeptidase domain 9): Luciferase reporter assay (site AAUUAUAAGCUUUAAGGUACGAA, AAUUAUAAGCUUUAAGATCGATAA); Immunohistochemistry, In situ hybridization, Microarray, qRT-PCR, Western blot; Western blot; In situ hybridization, Microarray, Luciferase reporter assay (site GGUACG); Luciferase reporter assay, Western blot; Luciferase reporter assay, qRT-PCR, Western blot (site AAUUAUAAGCUUUAACCUA, AUUAAAAUGGUAUUACGAA); Luciferase reporter assay, Western blotting, qRT-PCR (site AUUAUAAGCUUUAAGGUACGa); PMID 23437250, 22064652, 24823697, 25512445, 26244545, 28260063, 36171576
- ADGRE5 (adhesion G protein-coupled receptor E5): FACS, Flow, GFP reporter assay, Luciferase reporter assay, qRT-PCR (site ugccugaggcucacgguaca, ccgugugccaccaggag--ggagugg); FACS, Flow, GFP reporter assay, Luciferase reporter assay, qRT-PCR; PMID 24274104
- ADM (adrenomedullin): Luciferase reporter assay; PMID 24037526
- AKT1 (AKT serine/threonine kinase 1): qRT-PCR, Western blot; PMID 26659078
- AKT2 (AKT serine/threonine kinase 2): Luciferase reporter assay, Western blotting, Microarray, qRT-PCR, Flow cytometry (site GUACGGAACA); PMID 34320278
- BCL2 (BCL2 apoptosis regulator): In situ hybridization, Luciferase reporter assay, Microarray, Northern blot, qRT-PCR, Western blot; PMID 23603512
- CADM1 (cell adhesion molecule 1): Luciferase reporter assay, qRT-PCR, Western blot (site 5'AAUAUGUCAGUGCUAUGUAGCA3', 5'AAUAUGUCAGUGCUGGCGGCGA3'); PMID 26464628
- CRK (CRK proto-oncogene, adaptor protein): Luciferase reporter assay, Western blot, qRT-PCR (site AUUACCAUAUUCAGGGUACGAACUGGAGGGCUUGUGUG); Western blot (site AAUUACCAUAUUCAGGGUACGAA); Immunohistochemistry, Luciferase reporter assay, Western blot (site AAUUACCAUAUUCAGGGUACGAA, AAUUACCAUAUUCAGA); qRT-PCR, Western blot; Luciferase reporter assay, Western blot, qRT-PCR, Immunohistochemistry, Other, Sequencing; PMID 18602365, 19767772, 20619534, 24969300, 25027343, 20130964, 19935707
- CRKL (CRK like proto-oncogene, adaptor protein): Immunohistochemistry, Luciferase reporter assay, qRT-PCR, Western blot (site GUAACUGCUGUCGGUGUGG, GAAUCAGGAGUGCCAGUCG); Other, Immunohistochemistry, Luciferase reporter assay, qRT-PCR, Western blot; PMID 24055140, 18602365
- CXCL12 (C-X-C motif chemokine ligand 12): Luciferase reporter assay (site UCGAUGCUAUGGUACGA); PMID 23396050
- CXCR4 (C-X-C motif chemokine receptor 4): qRT-PCR, Western blot; Luciferase reporter assay (site gguuaaucaugcuuguacugua, ttagttgctgtatgtctcgtaatcgca); Luciferase reporter assay, Western blot (site CTAGTTAGTAGAAGACAAAAGTAATACATTTATGGTATGCAAAGCACTATCCTAA, AGCTTTAGGATAGTGCTTTGCATACCATAAATGTATTACTTTTGTCTTCTACTAA); PMID 24532280, 24189753, 23744532
- DNMT1 (DNA methyltransferase 1): Flow, Luciferase reporter assay, Microarray, qRT-PCR, Western blot (site CGTTCACATGTGTGGTAC, CGTTCACATGTGTGGTCA); PMID 21538319
- EGFL7 (EGF like domain multiple 7): Flow, Immunoblot, Immunohistochemistry, Luciferase reporter assay, qRT-PCR, Western blot, Western blot;qRT-PCR;Other; PMID 20034472
- EZH2 (enhancer of zeste 2 polycomb repressive complex 2 subunit): Luciferase reporter assay, qRT-PCR, Western blot; PMID 27622325
- FOXO3 (forkhead box O3): In situ hybridization, Luciferase reporter assay, Northern blot, qRT-PCR, Western blot; PMID 23603512
- HOXA9 (homeobox A9): GFP reporter assay, qRT-PCR, Western blot, Luciferase reporter assay (site CAUGUACCUCACACGGGACCGCAGGUACGA); PMID 18474618
- IGFBP2 (insulin like growth factor binding protein 2): ELISA, Flow, Immunohistochemistry, Luciferase reporter assay, Microarray, qRT-PCR, Western blot; PMID 22170610
- IRS1 (insulin receptor substrate 1): qRT-PCR, Luciferase reporter assay, Western blot (site CUCAUCAGUAGAUGGUACGA); Luciferase reporter assay (site CUCAUCAGUAGAUGGUACGA, CUCAUCAGUAGAUGUCUAGA); Luciferase reporter assay, Northern blot, qRT-PCR, Western blot; Luciferase reporter assay, qRT-PCR, Western blot; Luciferase reporter assay (site gaugguacga, gauccaacga); Luciferase reporter assay, qRT-PCR, Western blot (site 5'TCCTCATCAGTAGATGGTACGAT3', 5'TCCTCATCAGTAGATATGACAUT3'); Microarray, qRT-PCR, Western blot; qRT-PCR, Luciferase reporter assay, Western blot, Other, Northern blot; qRT-PCR, Luciferase reporter assay, Western blot, Other, Northern blot (site UCCUCCUCAGUAGAUGGUACGA); PMID 18834857, 21464990, 23603512, 23893300, 26893711, 26617742, 27119351, 21676478, 34031263
- JAK1 (Janus kinase 1): Luciferase reporter assay, Western blotting, Immunofluorescence, qRT-PCR; PMID 32554852
- KLF10 (KLF transcription factor 10): Immunofluorescence, Luciferase reporter assay, qRT-PCR, Western blotting (site AGAGGCUGAAAUUACGGUACAG); PMID 34031263
- KRAS (KRas proto-oncogene, GTPase): Immunohistochemistry, Luciferase reporter assay, Microarray, qRT-PCR, Western blot (site GGAUUUUUCAAACCUGGUAUGA, GGAUUUUUCAAACCUGGAUAGA); PMID 22384141
- LNPK (lunapark, ER junction formation factor): Luciferase reporter assay, Western blotting; PMID 33501603
- LRP6 (LDL receptor related protein 6): Luciferase reporter assay, qRT-PCR, Western blot (site UUGUUCAUUGACUUUGGUACGAU); Luciferase reporter assay, qRT-PCR, Western blot (site UGUUCAUUGACUUUUGGUACGAU, UGUUCAUUGGACUUUUCCGAUCU); PMID 23811937, 26239517
- MERTK (MER proto-oncogene, tyrosine kinase): ELISA, Flow, Immunohistochemistry, Luciferase reporter assay, Microarray, qRT-PCR, Western blot; PMID 22170610
- MMP7 (matrix metallopeptidase 7): Luciferase reporter assay (site AACUCCUUUAUGGUGUGAC, AACUCCUUUAUGgaattcC); PMID 23437250
- NFKBIA (NFKB inhibitor alpha): Immunofluorescence, Luciferase reporter assay, qRT-PCR, Western blot (site uugguaauuauuuugguacuu); PMID 23285182
- PGR (progesterone receptor): Reporter assay;Western blot; PMID 21526342
- PIK3CG (phosphatidylinositol-4,5-bisphosphate 3-kinase catalytic subunit gamma): Immunocytochemistry, Luciferase reporter assay, qRT-PCR, Western blot (site AGGTTTTGTACGGTACGT); Microarray, qRT-PCR, Western blot, SILAC (Stable Isotope Labeling of Amino acids in Culture); Luciferase reporter assay (site GGAGGCAGGUUUUGUACGGUACGU); qRT-PCR, Western blot; PMID 22900072, 23142521, 27729613, 26659078
- PIK3R2 (phosphoinositide-3-kinase regulatory subunit 2): Luciferase reporter assay, Western blot; Western blot, qRT-PCR, Luciferase reporter assay (site AGGCAGGTTTTGTACGGTACGT); Luciferase reporter assay, Western blot, Reporter assay;Western blot (site GCAGGUUUUGUACGGUACGU); qRT-PCR, Western blot; Immunohistochemistry, In situ hybridization, qRT-PCR, Western blot; Luciferase reporter assay, qRT-PCR, Western blot (site GGCAGGTTTTGTACGGTACGT, GCGAGGTTTTGTTGCCATGCT); Luciferase reporter assay, Western blot, qRT-PCR, Other, Reporter assay;Western blot, Immunohistochemistry, In situ hybridization; PMID 18987025, 18663744, 21249429, 24969300, 26381870, 27191494, 33350092, 31502903, 20029422, 32490599, 32425976, 34107168
- PITPNC1 (phosphatidylinositol transfer protein cytoplasmic 1): ELISA, Flow, Immunohistochemistry, Luciferase reporter assay, Microarray, qRT-PCR, Western blot; PMID 22170610
- PLK2 (polo like kinase 2): Luciferase reporter assay, qRT-PCR (site AGAUGGACAUGUGGUGGUACGAA, AGAUGGACAUGUGGUttgcatcA); Luciferase reporter assay, qRT-PCR, Western blot (site AGAUGGACAUGUGGUGGUACGAA); Luciferase reporter assay, qRT-PCR, Other, Western blot; PMID 18832181, 24969300, 20029422
- PLK4 (polo like kinase 4): Luciferase reporter assay, Western blotting, Immunofluorescence, qRT-PCR; PMID 33416109
- PTPN7 (protein tyrosine phosphatase non-receptor type 7): Flow, Immunoprecipitaion, Luciferase reporter assay, qRT-PCR, Western blot (site agagccaaaugcaaucgguacga, agagccaaaugcaaugcguagca); PMID 21163928
- RGS3 (regulator of G protein signaling 3): Immunohistochemistry, Luciferase reporter assay, qRT-PCR, Western blot (site UGCCCGGUACGAGGGGC, UCCGCCGAAGGUGCGCC); PMID 27754994
- RHOU (ras homolog family member U): Luciferase reporter assay, qRT-PCR, Western blot (site UUAUAGAAUAGUAAAGGUACGAU); PMID 23811937
- ROCK1 (Rho associated coiled-coil containing protein kinase 1): Luciferase reporter assay, qRT-PCR, Western blot; PMID 27108693
- SIRT1 (sirtuin 1): Luciferase reporter assay, qRT-PCR, Western blot (site CUCGAUCUGCAAACCAUGUAC); PMID 23877372
- SLC7A5 (solute carrier family 7 member 5): Immunohistochemistry, Luciferase reporter assay, qRT-PCR, Western blot (site UGCUGUGAAAACUCUGGUACGAAUCU, UGCUGUGAAAACUC----------------AUCU); Flow, Immunohistochemistry, Luciferase reporter assay, qRT-PCR, Western blot (site UGUGAAAACUCUGGUACGA, UGUGAAAACUCUCGAAGGU); Luciferase reporter assay, Western blot; Immunohistochemistry, Luciferase reporter assay, qRT-PCR, Western blot, PAR-CLIP, Flow; PMID 21439283, 26054677, 26244545, 32425976
- SOX2 (SRY-box transcription factor 2): Immunohistochemistry, Luciferase reporter assay, Microarray, qRT-PCR, Western blot (site GCATGGAGAAAACCCGGTACGC, TTAAAAGTTCTAGTGGTACGG); Luciferase reporter assay (site GAAAACCCGGTACGC, TTCTAGTGGTACGG); Immunohistochemistry, Luciferase reporter assay, Microarray, qRT-PCR, Western blot, Other, rna-seq; PMID 21304604, 24384842, 33398982
- SPRED1 (sprouty related EVH1 domain containing 1): Luciferase reporter assay, Western blot; Luciferase reporter assay; Flow, Luciferase reporter assay, qRT-PCR, Western blot; qRT-PCR, Western blot; Immunohistochemistry, In situ hybridization, qRT-PCR, Western blot; Luciferase reporter assay, Western blot, Flow, qRT-PCR, Other, Immunohistochemistry, In situ hybridization; PMID 18987025, 18694566, 22525256, 23811937, 26381870, 20029422, 32425976
- TCF4 (transcription factor 4): Luciferase reporter assay (site acauugcacuguaga, auuucaaguugaaaaaagga); Luciferase reporter assay, rna-seq; PMID 24190507, 33398982
- TEK (TEK receptor tyrosine kinase): Luciferase reporter assay, qRT-PCR, Western blot; PMID 22867989
- TOM1 (target of myb1 membrane trafficking protein): Luciferase reporter assay, qRT-PCR, Western blot, Reporter assay;Western blot (site AGCUGCGGCGGCCCAGGUACGAA); PMID 20083669
- VCAM1 (vascular cell adhesion molecule 1): Luciferase reporter assay, Western blot, Reporter assay;Other (site GTATAGTACTGGCATGGTACGG, GTATAGTACTGGCATGGCGATG); Luciferase reporter assay, Western blot, Other, Reporter assay;Other, qrt-pcr; PMID 18227515, 31474826
- VEGFA (vascular endothelial growth factor A): Luciferase reporter assay, Reporter assay (site AGUGUUUUAUAUACGGUACUU, AGUGUUUUAUAUUGCCUACUU); Luciferase reporter assay, qRT-PCR, Western blot (site UCGUACCGUGAGUAAUAAUGCG); Luciferase reporter assay, Western blot, Reporter assay;Western blot (site GUGUUUUAUAUACGGUACUU, GUGUUUUAUAUACCCAUGUU); Luciferase reporter assay, qRT-PCR, Western blot (site GCUACUGUUUAUCCGUAAUAAUU); Luciferase reporter assay; Luciferase reporter assay, qRT-PCR, Western blot; Luciferase reporter assay, qRT-PCR, Western blot, Other, Reporter assay;Western blot, Reporter assay, PAR-CLIP, microarray; PMID 19223090, 22510476, 21249429, 25428912, 24140635, 23900443, 34055877, 20130964, 32425976, 32705156

Tested and not found to be a functional target (5):
- CCNE2 (cyclin E2): Luciferase reporter assay; PMID 18834857
- E2F1 (E2F transcription factor 1): qRT-PCR; PMID 18521848
- SLC45A3 (solute carrier family 45 member 3): Western blot, Luciferase reporter assay, Reporter assay;Other; PMID 18193184
- TWF1 (twinfilin actin binding protein 1): Luciferase reporter assay, Microarray, Northern blot, qRT-PCR, Western blot; PMID 20571053
- TWF2 (twinfilin actin binding protein 2): Luciferase reporter assay, Microarray, Northern blot, qRT-PCR, Western blot; PMID 20571053

Weak evidence from CLASH, PMID 23622248 (1):
- RBMX (RNA binding motif protein X-linked)

Weak evidence from HITS-CLIP, PMID 23824327 (3):
SLC41A2, ACVR2B, GRIN2B

Weak evidence from Immunoblot, qRT-PCR, PMID 25133421 (1):
- CDKN1B (cyclin dependent kinase inhibitor 1B)

Weak evidence from PAR-CLIP, PMID 21572407 (1):
- SLC39A6 (solute carrier family 39 member 6)

Weak evidence from PAR-CLIP, PMID 22012620 (1):
- KCNJ1 (potassium inwardly rectifying channel subfamily J member 1)

Weak evidence from PAR-CLIP, PMID 26701625 (3):
- EVI5 (ecotropic viral integration site 5)
- PIK3R1 (phosphoinositide-3-kinase regulatory subunit 1)
- SZRD1 (SUZ RNA binding domain containing 1)

Weak evidence from PAR-CLIP, PMID 27292025 (2):
- L2HGDH (L-2-hydroxyglutarate dehydrogenase)
- PLAGL2 (PLAG1 like zinc finger 2)

microRNA: hsa-miR-126-3p
